L-valine biosynthesis in Escherichia coli (strain SMS-3-5 / SECEC)

Class: Amino-acid biosynthesis

Sub-pathway: L-valine from pyruvate
Step 2 of 4: Ketol-acid reductoisomerase (NADP(+)), gene ilvC (EcSMS35_4140), UniProt B1LLU9, EC 1.1.1.86
  (2R)-2,3-dihydroxy-3-methylbutanoate + NADP(+) = (2S)-2-acetolactate + NADPH + H(+) [RHEA:22068]
  (2R,3R)-2,3-dihydroxy-3-methylpentanoate + NADP(+) = (S)-2-ethyl-2-hydroxy-3-oxobutanoate + NADPH + H(+) [RHEA:13493]
  Cofactors: Mg(2+)
  Evidence for the pathway: by sequence model
Step 3 of 4: Dihydroxy-acid dehydratase, gene ilvD (EcSMS35_4137), UniProt B1LLU6, EC 4.2.1.9
  (2R)-2,3-dihydroxy-3-methylbutanoate => 3-methyl-2-oxobutanoate + H2O [RHEA:24809]
  (2R,3R)-2,3-dihydroxy-3-methylpentanoate => (S)-3-methyl-2-oxopentanoate + H2O [RHEA:27694]
  Cofactors: [2Fe-2S] cluster, Mg(2+)
  Evidence for the pathway: by sequence model
